Pathway figure: Synapse dysfunction: as a consequence of MAPK and mitochondrial oxidative stress-mediated tau hyperphosphorylation
Paper: Mechanism of Oxidative Stress and Synapse Dysfunction in the Pathogenesis of Alzheimer’s Disease: Understanding the Therapeutics Strategies. Pradip K. Kamat, et al. Mol Neurobiol. ;53(1):648-661. PMC4470891, F3
Automatic matches of the figure's words to Homo sapiens gene names (unchecked): MAPK13, MAPK12, GSK3B, MAPK14, MAPK11, MAPK1, MAPK9, MAPK3, MAPK8, MAPK10, MAP2K1, MAP2K2

Caption: Synapse dysfunction: as a consequence of MAPK and mitochondrial oxidative stress-mediated tau hyperphosphorylation. β-Amyloid activates several stress-related kinases that causes oxidative stress. The phosphorylation/activation of ERK1/2 and MEK1/2 via MAPK results in apoptosis. Consequently, abnormal hyperphosphorylation of tau leads to synapse dysfunction. Aβ also results in mitochondrial dysfunction by affecting the prosurvival protein Bcl-2. The mitochondrial-mediated caspase pathway gets triggered by the Bcl-2 family of proteins, then cytochrome c release, and finally, apoptosis. This ultimately leads to synapse dysfunction
